Curated chemical-gene interactions, Comparative Toxicogenomics Database
Organism: Homo sapiens

Effects on cell and tissue processes:
- [sodium arsenite affects heterocycle metabolic process] which results in increased abundance of the compound, in Hep G2 Cells (PMID 38734222)

Compound: 2'-deoxycytidine diphosphate (MeSH C045813)
